Dnali1 (MGI:MGI:1922813)
GO-CAM causal activity model. Organism: Mus musculus.

Annotated activities:
- Dnali1 has dynein heavy chain binding; input Dync1h1 [PMID 16496424]
- Dnali1 acts causally upstream of or within cilium movement [PMID 16496424]
Other statements:
- Dnali1 (located in 9+2 motile cilium (part of ependymal cell; part of brain)) [PMID 29317443]
- Dnali1 (located in axoneme (part of germ cell of testis; part of sperm)) [PMID 16496424]
- Dnali1 (located in axoneme) [PMID 29916806]
- Dnali1 (located in ciliary base (part of choroid plexus epithelial cell; part of choroid plexus)) [PMID 29317443]
- Dnali1 (located in cilium) [PMID 29916806]
- Dnali1 (located in cytoplasm (part of neuroblast (sensu Vertebrata))) [PMID 16496424]
- Dnali1 (located in cytoplasm) [PMID 29916806]
- Dnali1 (located in filopodium (part of neuroblast (sensu Vertebrata))) [PMID 16496424]